Relations of Homo sapiens PCDH10-DT in Comparative Toxicogenomics Database, through Pathway Commons

PCDH10-DT is affected by aristolochic acid A [PMID 33212167].